inpp5d (ZFIN:ZDB-GENE-100922-30)
Organism: Danio rerio
Type: Gene Ontology causal activity model

Annotated activities:
- inpp5d acts causally upstream of or within negative regulation of neutrophil chemotaxis [genetic interaction: PMID 22946052]